Day2015 - Early cellular innate and adaptive immune responses to ischemia/reperfusion injury and solid organ allotransplantation (BioModels MODEL1911190001)

This is an ordinary differential equation model of the early inflammatory response during transplantion. Descriptions are included of the inflammatory events associated with the initial surgical procedure, the subsequent ischemia/reperfusion (I/R) events that cause tissue damage to the host as well as the donor graft, and the inflammatory effects of T cells.
Publication: Mathematical modeling of early cellular innate and adaptive immune responses to ischemia/reperfusion injury and solid organ allotransplantation | Day, J.D., Metes, D.M., Vodovotz, Y. | Frontiers in Immunology , 9/ 2015 , Volume 6 , DOI: 10.3389/fimmu.2015.00484 | Department of Mathematics, University of Tennessee, Knoxville, TN, United States | A mathematical model of the early inflammatory response in transplantation is formulated with ordinary differential equations. We first consider the inflammatory events associated only with the initial surgical procedure and the subsequent ischemia/reperfusion (I/R) events that cause tissue damage to the host as well as the donor graft. These events release damage-associated molecular pattern molecules (DAMPs), thereby initiating an acute inflammatory response. In simulations of this model, resolution of inflammation depends on the severity of the tissue damage caused by these events and the patient's (co)-morbidities. We augment a portion of a previously published mathematical model of acute inflammation with the inflammatory effects of T cells in the absence of antigenic allograft mismatch (but with DAMP release proportional to the degree of graft damage prior to transplant). Finally, we include the antigenic mismatch of the graft, which leads to the stimulation of potent memory T cell responses, leading to further DAMP release from the graft and concomitant increase in allograft damage. Regulatory mechanisms are also included at the final stage. Our simulations suggest that surgical injury and I/R-induced graft damage can be well-tolerated by the recipient when each is present alone, but that their combination (along with antigenic mismatch) may lead to acute rejection, as seen clinically in a subset of patients. An emergent phenomenon from our simulations is that low-level DAMP release can tolerize the recipient to a mismatched allograft, whereas different restimulation regimens resulted in an exaggerated rejection response, in agreement with published studies. We suggest that mechanistic mathematical models might serve as an adjunct for patient- or sub-group-specific predictions, simulated clinical studies, and rational design of immunosuppression.

Format: SBML (L2V4)

Annotations: hasProperty (2 statements); Mathematical Modelling Ontology Ordinary differential equation model; Gene Ontology immune response